Pathway: terpenoid biosynthesis
Organism: Kitasatospora setae (strain ATCC 33774 / DSM 43861 / JCM 3304 / KCC A-0304 / NBRC 14216 / KM-6054) (Streptomyces setae)

Class: Secondary metabolite biosynthesis

Member: (2Z,6E)-hedycaryol synthase, gene KSE_00200t, UniProt E4MYY0, EC 4.2.3.187
  (2E,6E)-farnesyl diphosphate + H2O = (2Z,6E)-hedycaryol + diphosphate [RHEA:54060] PMID:24399794
  Cofactors: Mg(2+)
  Evidence for the pathway: curator inference
Member: (+)-corvol ether B synthase/(+)-corvol ether A synthase ((2E,6E)-farnesyl diphosphate cyclizing), gene KSE_12950, UniProt E4N7E5, EC 4.2.3.163, 4.2.3.171
  (2E,6E)-farnesyl diphosphate + H2O = (+)-corvol ether B + diphosphate [RHEA:53644] PMID:25809275, PMID:27666571
  (2E,6E)-farnesyl diphosphate + H2O = (+)-corvol ether A + diphosphate [RHEA:53648] PMID:25809275, PMID:27666571
  Cofactors: Mg(2+)
  Evidence for the pathway: curator inference
